Pathway figure: Molecular, Crystal, and Surface Chemistry of p‑Aminobenzoic Acid and the Interrelationship between Its Solution-Phase Crystallization and Solid-Form Selectivity: A Review
Paper: Molecular, Crystal, and Surface Chemistry of p‑Aminobenzoic Acid and the Interrelationship between
Its Solution-Phase Crystallization and Solid-Form Selectivity: A Review. Cai Y. Ma, et al. Cryst Growth Des. 2025 Oct 29;25(22). PMC12636034, F25
Candidate Homo sapiens genes, from OCR of the figure and alias matching: TLX1NB, CDKN2B, MRPL28, SUB1, NXT1, H3P9, MPEG1, TPPP3, H3P14

Caption: Tentative structural schematic of the α-PABA nucleation pathway from EtOH solutions, based on the modeling and experimental evidence obtained so far, indicating large liquid-like clusters surrounded by a population of monomers and dimerized PABA molecules. Note that the pathway for β-PABA nucleated in water can have different parameters. Rg is the radius of gyration which is related to the cluster size (nm) and P is the fractal dimensionality which is related to the interface structure where a higher value infers a more ordered interface (data derived from , )
